3-dinitrobenzene
Mus musculus, Comparative Toxicogenomics Database, MeSH C017906

3-dinitrobenzene results in increased expression of protein:
- Bax, Cdkn1a (PMID 19477251)

3-dinitrobenzene results in decreased expression of protein:
- Bcl2, Cdk1 (PMID 19477251)

3-dinitrobenzene results in increased cleavage of protein:
- Casp3, Parp1 (PMID 19477251)

3-dinitrobenzene results in increased phosphorylation of protein:
- Mapk1, Mapk3 (PMID 19477251)

3-dinitrobenzene results in increased expression of mRNA:
- Bax (PMID 19477251)

3-dinitrobenzene results in decreased expression of mRNA:
- Bcl2 (PMID 19477251)

Interactions in context:
- pyrazolanthrone inhibits the reaction [3-dinitrobenzene results in increased cleavage of PARP1 protein] (PMID 19477251)
